upstream stimulatory factor
KEGG ortholog K09106
Symbol: USF

[Diseases]
- Familial combined hyperlipidemia (H00153)

[Functional classification]
- KEGG Orthology (KO) > Brite Hierarchies > Protein families: genetic information processing > Transcription factors
- Transcription factors > Eukaryotic type > Basic helix-loop-helix/leucine zipper (bHLH-ZIP) > Ubiquitous bHLH-ZIP factors

[Genes in model organisms]
- Homo sapiens (human): USF1, USF2
- Mus musculus (house mouse): Usf1, Usf2
- Rattus norvegicus (rat): Usf2, Usf1
- Danio rerio (zebrafish): usf1, usf1l, usf2

[References]
- Gregor PD et al. The adenovirus major late transcription factor USF is a member of the helix-loop-helix group of regulatory proteins and binds to DNA as a dimer. Genes Dev 4:1730-40 (1990) PMID:2249772
- Viollet B et al. Immunochemical characterization and transacting properties of upstream stimulatory factor isoforms. J Biol Chem 271:1405-15 (1996) PMID:8576131
